# (-)-alpha-cuprenene synthase
KEGG ortholog K22060
Symbol: COP6
EC: 4.2.3.95

Functional classification:
KEGG Orthology (KO) > Not Included in Pathway or Brite > Unclassified: metabolism > Enzymes with EC numbers
Enzymes > 4. Lyases > 4.2  Carbon-oxygen lyases > 4.2.3  Acting on phosphates > 4.2.3.95  (-)-alpha-cuprenene synthase

Cross-references:
GO: 0102885

References:
Lopez-Gallego F et al. Selectivity of fungal sesquiterpene synthases: role of the active site's H-1 alpha loop in catalysis. Appl Environ Microbiol 76:7723-33 (2010) doi:10.1128/AEM.01811-10
